# PUCH ribonuclease complex, slfl-3 variant
Organism: Caenorhabditis elegans
Complex Portal accession: CPX-8565
Also called: Precursor of 21U RNA 5′-end cleavage holoenzyme complex

piRNA precursor endonuclease which processes single-stranded piRNA precursor molecules to define the 5'-end of a new piRNA. This is then bound by a PIWI protein, such as ergo-1 (O61931). PUCH-mediated processing absolutely requires requires a 7-methyl-G cap (m7 G-cap) and an uracil at position three and exhibits a strong preference for an adenine or guanine residue at position 1. The complex interacts with PETISCO (CPX-4306/CPX-4307), a complex that binds to and stabilizes piRNA precursors. This enhances piRNA processing.

Gene Ontology: primary piRNA processing (GO:0140990); endoribonuclease complex (GO:1902555); endoribonuclease activity (GO:0004521)

Components:
tofu-1 (Schlafen-like protein 1, UniProt O17608)
slfl-3 (Schlafen-like protein 3, UniProt O61766)
tofu-2 (Schlafen-like protein 2, UniProt Q19614)

EC: 3.1
Evidence: biological system reconstruction evidence based on inference from background scientific knowledge used in manual assertion (ECO:0005547)
References: PMID 37758951